Pilocarpine (JAN/USP)
KEGG drug D00525
Also called: Ocusert pilo-20 (TN)

[Properties]
Formula: C11H16N2O2
Exact mass: 208.1212
Mol weight: 208.26
Source: Pilocarpus

[Efficacy]
Antiglaucoma, Muscarinic acetylcholine receptor agonist

[Targets]
CHRM3
CHRM2

[Pathways of the targets]
Neuroactive ligand-receptor interaction (hsa04080)
Cholinergic synapse (hsa04725)
Salivary secretion (hsa04970)

[Metabolism]
Enzyme: CYP2A6

[Class]
Neuropsychiatric agent
DG01490  Muscarinic cholinergic receptor agonist
DG01719  Parasympathomimetic agent
Ophthalmic agent
DG03201  Intraocular pressure lowering agent
Metabolizing enzyme substrate
DG01638  CYP2A6 substrate

[Classification]
Anatomical Therapeutic Chemical (ATC) classification > N NERVOUS SYSTEM > N07 OTHER NERVOUS SYSTEM DRUGS > N07A PARASYMPATHOMIMETICS > N07AX Other parasympathomimetics > N07AX01 Pilocarpine
Anatomical Therapeutic Chemical (ATC) classification > S SENSORY ORGANS > S01 OPHTHALMOLOGICALS > S01E ANTIGLAUCOMA PREPARATIONS AND MIOTICS > S01EB Parasympathomimetics > S01EB01 Pilocarpine
Drug groups > Neuropsychiatric agent > DG01490  Muscarinic cholinergic receptor agonist > DG00992  Pilocarpine
Drug groups > Neuropsychiatric agent > DG01719  Parasympathomimetic agent > DG00992  Pilocarpine
Drug groups > Ophthalmic agent > DG03201  Intraocular pressure lowering agent > DG00992  Pilocarpine
Drug groups > Metabolizing enzyme substrate > DG01638  CYP2A6 substrate > DG00992  Pilocarpine
Target-based classification of drugs > G Protein-coupled receptors > Rhodopsin family > Acetylcholine (muscarinic) > CHRM2
Target-based classification of drugs > G Protein-coupled receptors > Rhodopsin family > Acetylcholine (muscarinic) > CHRM3
Drug metabolizing enzymes and transporters [br08309.html] > Drug metabolizing enzymes

[Comment]
Same as: C07474
ATC code: N07AX01 S01EB01
Chemical structure group: DG00992
Product (DG00992): D02200<JP/US>

[Cross-references]
CAS: 92-13-7
PubChem: 7847591
ChEBI: 8207
PDB-CCD: 9PL[PDBj]
LigandBox: D00525
J-GLOBAL: J9.328I
